Pathway figure: Developments in toxicogenomics: understanding and predicting compound-induced toxicity from gene expression data
Paper: Developments in toxicogenomics: understanding and predicting compound-induced toxicity from gene expression data. Benjamin Alexander-Dann, et al. Mol Omics. 2018 Aug 1;14(4):218-236. PMC6080592, F3
Text mining of the figure suggests these Homo sapiens genes: DAO, PRNP, BAX, A2M, INPP5D, OTC, PLAU, OAT, ALDH1B1, JAK2, CASP12, PTPRE, PRODH, PRODH2, F2R, THBD, PLAT, LPL, GNGT2, VAV1, GSN, RAC2, CXCL16, GNAI2, RHOC, CD86, HAGH, MDH1, HSPA1B, FABP2, LGMN, CYBA, ACOX2, TAPBP, CD74, MMP2, CYBB, LIMK2, CTSS, FYN, EZR, ITGB2, ITGAL, ITGA1, COL3A1, ITGA2B, VASP, ITGB3, PDGFRA, EGF, BIRC3, C1QB, LDHB, FABP7, PRKCB, PDE1A, PIN1

Caption: . An example network of enriched KEGG pathways of compound-induced differentially expressed genes relating to liver fibrosis. Of the 15 pathways shown, down-regulated pathways were predominantly metabolism related; whereas up-regulated pathways were related to processes associated with liver fibrosis, for example, the focal adhesion pathway is pathway 3 (P3) and also immune related pathways are depicted (P7-antigen processing or P9-chemokine signaling). The authors hypothesised that the metabolic pathways could be related to external factors (e.g. altered food intake) or an indication of reduced liver function. Genes with an average fold change >1.5 are in red, <0.75 are in green, and the remaining in grey. PX represents pathway number X and is represented in a blue circle. DOI: ; 10.1371/journal.pone.0112193.g003.
